Pathway figure: Summary of roles of different DUBs on the development of cardiac hypertrophy
Paper: Emergence of Members of TRAF and DUB of Ubiquitin Proteasome System in the Regulation of Hypertrophic Cardiomyopathy. Ishita Gupta, et al. Front Genet. 2018;9:336. PMC6110912, F2
Automatic matches of the figure's words to Homo sapiens gene names (unchecked): USP4, USP18, CYLD, USP14
Automatic matches of the figure's words to Mus musculus gene names (unchecked): Usp4, Usp18, Cyld, Usp14

Caption: Summary of roles of different DUBs on the development of cardiac hypertrophy. The figure represents different pathways through which different Deubiquitinating enzymes (DUBs) of the UPS coordinates cardiac hypertrophic response. Different DUBs promoting/inhibiting the specific step in the signaling pathway are shown in the figure. DUBs are shown as blue ovals. The nucleus is shown at the bottom with nuclear membrane shown as a brown dashed line.
